Peptidoglycan recycling in Pseudomonas aeruginosa (strain LESB58)

Class: Cell wall biogenesis

Member: Beta-hexosaminidase, gene nagZ (PLES_20571), UniProt B7UYS5, EC 3.2.1.52
  Hydrolysis of terminal non-reducing N-acetyl-D-hexosamine residues in N-acetyl-beta-D-hexosaminides.
  Location: Cytoplasm
  Evidence for the pathway: by sequence model
